Ficellomycin biosynthetic gene cluster from Streptomyces ficellus (MIBiG BGC0001593)

Organism: Streptomyces ficellus (NCBI taxon 1977088)
Biosynthetic class: NRPS, Type I
Locus: KY454693.1, positions 11780-41364
Annotation: completeness unknown, quality questionable.

Compounds
Ficellomycin: C13H24N6O3, 312.1910 Da; class Linear; SMILES CC(C)C(N)C(=O)N[C@H](C(=O)O)[C@@H]1C[C@H](N=C(N)N)[C@H]2CN12; structure evidence: NMR [doi:10.1007/s00253-017-8465-4]; database ids npatlas:NPA028481

Genes, in cluster order
ARF06202.1 (297 aa, - strand): inner membrane amino-acid ABC transporter permease protein. predicted role: transport
ARF06203.1 (316 aa, - strand): AtrA protein. predicted role: biosynthetic, additional
ARF06204.1 (252 aa, - strand): short-chain dehydrogenase/reductase SDR. predicted role: biosynthetic, additional; domain order PKS_KR
ARF06205.1 (439 aa, - strand): major facilitator superfamily transporter. predicted role: transport
ARF06206.1 (432 aa, - strand): carboxylase. predicted role: biosynthetic, additional; domains ATP-grasp_3
ARF06207.1 (402 aa, - strand): ornithine--oxo-acid transaminase. predicted role: biosynthetic, additional; domain order Aminotran_3
ARF06208.1 (441 aa, - strand): sulfate adenylyltransferase subunit 1. predicted role: biosynthetic, additional
ARF06209.1 (321 aa, - strand): sulfate adenylyltransferase subunit 2
ARF06210.1 (187 aa, - strand): adenylsulfate kinase
ARF06211.1 (290 aa, - strand): AmCP-L-glutamate kinase. predicted role: biosynthetic, additional
ARF06212.1 (341 aa, - strand): N-acetyl-gamma-glutamyl-phosphate reductase. predicted role: biosynthetic, additional
ARF06213.1 (57 aa, - strand): lysine biosynthesis protein LysW
ARF06214.1 (316 aa, - strand): transketolase. predicted role: biosynthetic, additional
ARF06215.1 (280 aa, - strand): transketolase. predicted role: biosynthetic, additional
ARF06216.1 (431 aa, - strand): glutamine--scyllo-inositol transaminase. predicted role: biosynthetic, additional; domain order Aminotran_5
ARF06217.1 (356 aa, - strand): hypothetical protein
ARF06218.1 (197 aa, - strand): hypothetical protein
ARF06219.1 (244 aa, - strand): hypothetical protein
ARF06220.1 (292 aa, + strand): lysine biosynthesis enzyme LysX. predicted role: biosynthetic, additional; domains ATP-grasp_3, RimK
ARF06221.1 (374 aa, + strand): N-acetyl-ornithine/N-acetyl-lysine deacetylase. predicted role: biosynthetic, additional
ARF06222.1 (1383 aa, + strand): non-ribosomal peptide synthetase. predicted role: biosynthetic; domain order Condensation_LCL - AMP-binding - PCP - Thioesterase
ARF06223.1 (384 aa, + strand): dehydrogenase. predicted role: biosynthetic, additional; domains Acyl-CoA_dh_N, Acyl-CoA_dh_M, Acyl-CoA_dh_1
ARF06224.1 (374 aa, + strand): dehydrogenase. predicted role: biosynthetic, additional; domains Acyl-CoA_dh_1
ARF06225.1 (238 aa, - strand): LuxR family transcriptional regulator. predicted role: regulatory
ARF06226.1 (46 aa, + strand): hypothetical protein
ARF06227.1 (346 aa, + strand): scyllo-inosamine-4-phosphate amidinotransferase

References: PMID 28894917, doi:10.1007/s00253-017-8465-4